# C4a-C7x:*-O7x:C8y+O4a-C8y+O6a; O1a-O7x:*-C7x:C1b-C1x
KEGG reaction class RC00585 (atom-type changes at the reaction centre, the different atoms and the matched atoms)

[Substrate-product pairs]
* Pyridoxal / 4-Pyridoxolactone
* Isopyridoxal / 5-Pyridoxolactone

[Reactions]
* Pyridoxal + NAD+ <=> 4-Pyridoxolactone + NADH + H+ (R01707)
* Isopyridoxal + NAD+ <=> 5-Pyridoxolactone + NADH + H+ (R05084)

[Pathways]
* Vitamin B6 metabolism (rn00750)
* Microbial metabolism in diverse environments (rn01120)

[Orthologs]
* pyridoxal 4-dehydrogenase [EC:1.1.1.107] (K18609)
